MNXR153293: Aspartate transaminase

Reaction: 2-oxo-3-sulfanylpropanoate + L-glutamate = 2-oxoglutarate + L-cysteine
Mass and charge balanced.
EC numbers: 2.6.1.1 (aspartate transaminase); 2.6.1.3 (cysteine transaminase)

The same reaction in each source database:
- BiGG ASPTA4 (Aspartate transaminase): L-Glutamate + Mercaptopyruvate = 2-Oxoglutarate + L-Cysteine + H+
- BiGG CYSAT (Aspartate aminotransferase, cysteine forming, mitochondria): 2-Oxoglutarate + L-Cysteine = L-Glutamate + Mercaptopyruvate
- BiGG CYSATm (Aspartate aminotransferase, cysteine forming): 2-Oxoglutarate + L-Cysteine = L-Glutamate + Mercaptopyruvate
- BiGG CYSTA (Cysteine transaminase): L-Glutamate + Mercaptopyruvate = 2-Oxoglutarate + L-Cysteine
- BiGG CYSTAm (L-Cysteine:2-oxoglutarate aminotransferase): L-Glutamate + Mercaptopyruvate = 2-Oxoglutarate + L-Cysteine
- KEGG R00895 (L-cysteine:2-oxoglutarate aminotransferase): L-Cysteine + 2-Oxoglutarate <=> Mercaptopyruvate + L-Glutamate
- MetaCyc CYSTEINE-AMINOTRANSFERASE-RXN: L-cysteine + 2-oxoglutarate <=> 2-oxo-3-sulfanylpropanoate + L-glutamate
- Rhea 17441: L-cysteine + 2-oxoglutarate = 2-oxo-3-sulfanylpropanoate + L-glutamate
- ModelSEED rxn00647 (L-Cysteine:2-oxoglutarate aminotransferase; CGT; L-cysteine aminotransferase; L-cysteine:2-oxoglutarate aminotransferase; R00895; aspartate aminotransferase, cysteine forming; cysteine aminotransferase; cysteine transaminase): 2-Oxoglutarate + L-Cysteine = L-Glutamate + Mercaptopyruvate
- ModelSEED rxn34664 (L-Cysteine:2-oxoglutarate aminotransferase; CGT; L-cysteine aminotransferase; L-cysteine:2-oxoglutarate aminotransferase; R_CYSTAm; aspartate aminotransferase, cysteine forming; cysteine aminotransferase; cysteine transaminase): 2-Oxoglutarate + L-Cysteine = L-Glutamate + Mercaptopyruvate
- ModelSEED rxn34671 (aspartate aminotransferase, cysteine forming, mitochondria; CGT; L-Cysteine:2-oxoglutarate aminotransferase; L-cysteine aminotransferase; L-cysteine:2-oxoglutarate aminotransferase; R_CYSAT; aspartate aminotransferase, cysteine forming; cysteine aminotransferase; cysteine transaminase): L-Glutamate + Mercaptopyruvate = 2-Oxoglutarate + L-Cysteine
- VMH CYSTA: 2-Oxoglutarate + L-cysteine => L-glutamate + 3-mercaptopyruvate
- VMH CYSTAm: 2-Oxoglutarate + L-cysteine => L-glutamate + 3-mercaptopyruvate
